MNXR204618: reaction in the MetaNetX namespace

Reaction: S-adenosyl-L-homocysteine + DNA 5-methylcytosine = S-adenosyl-L-methionine + DNA
Not balanced or not checked.
Compounds:
- S-adenosyl-L-homocysteine (MNXM1102167; chebi:57856), C14H20N6O5S, charge 0, SMILES NC1=NC=NC2=C1N=CN2[C@@H]1O[C@H](CSCC[C@H]([NH3+])C(=O)[O-])[C@@H](O)[C@H]1O
- DNA 5-methylcytosine (MNXM1563957; vmhM:dna5mtc), C20H32N3O17P3*2, charge 0, SMILES [*][C@H]1C[C@H](OP(=O)(O)OC[C@H]2O[C@@H](N3C=C(C)C(N)=NC3=O)C[C@@H]2OP(=O)(O)OC[C@H]2O[C@@H]([*])C[C@@H]2O)[C@@H](COP(=O)(O)O)O1
- S-adenosyl-L-methionine (MNXM1363767; chebi:59789), C15H23N6O5S, charge 1, SMILES C[S+](CC[C@H]([NH3+])C(=O)[O-])C[C@H]1O[C@@H](N2C=NC3=C2N=CN=C3N)[C@H](O)[C@@H]1O
- DNA (MNXM1563956; vmhM:dna), C15H25O13P2*3, charge 0, SMILES [*][C@H]1C[C@H](OP(=O)(O)OC[C@H]2O[C@@H]([*])C[C@@H]2OP(=O)(O)OC[C@H]2O[C@@H]([*])C[C@@H]2O)[C@@H](CO)O1

The same reaction in each source database:
- VMH DNAMTn: S-Adenosyl-L-methionine + DNA => S-Adenosyl-L-homocysteine + h + DNA 5-methylcytosine
- VMH HMR_4072: S-Adenosyl-L-methionine + DNA => h + S-Adenosyl-L-homocysteine + DNA 5-methylcytosine
